Organism: Flavobacterium psychrophilum (strain ATCC 49511 / DSM 21280 / CIP 103535 / JIP02/86)

Sub-pathway: GMP from XMP (L-Gln route)
Step 1 of 1: GMP synthase [glutamine-hydrolyzing], gene guaA (FP1894), UniProt A6H0T6, EC 6.3.5.2
  XMP + L-glutamine + ATP + H2O = GMP + L-glutamate + AMP + diphosphate + 2 H(+) [RHEA:11680]
  Function: Catalyzes the synthesis of GMP from XMP.
  Evidence for the pathway: by sequence model

Pathway: GMP biosynthesis (purine metabolism) in Flavobacterium psychrophilum (strain ATCC 49511 / DSM 21280 / CIP 103535 / JIP02/86).
